MNXR104126: reaction in the MetaNetX namespace

Reaction: 3 CMP + S3lnl3fn3m2masn = 3 CMP-N-acetyl-beta-neuraminate + Lnl3fn3m2masn
Not balanced or not checked.
Compounds:
- CMP (MNXM1103302; chebi:60377), C9H12N3O8P, charge -2, SMILES NC1=NC(=O)N([C@@H]2O[C@H](COP(=O)([O-])[O-])[C@@H](O)[C@H]2O)C=C1
- S3lnl3fn3m2masn (MNXM165132; biggM:s3lnl3fn3m2masn)
- CMP-N-acetyl-beta-neuraminate (MNXM1103953; chebi:57812), C20H29N4O16P, charge -2, SMILES CC(=O)N[C@H]1[C@H]([C@H](O)[C@H](O)CO)O[C@](OP(=O)([O-])OC[C@H]2O[C@@H](N3C=CC(N)=NC3=O)[C@H](O)[C@@H]2O)(C(=O)[O-])C[C@@H]1O
- Lnl3fn3m2masn (MNXM164898; biggM:lnl3fn3m2masn)

The same reaction in each source database:
- BiGG S23TN10g: 3 H+ + 3 CMP C9H12N3O8P + S3lnl3fn3m2masn[g] = 3 CMP-N-acetylneuraminate + Lnl3fn3m2masn[g]
